mir146a (ZFIN:ZDB-MIRNAG-090929-157)
Organism: Danio rerio
Type: Gene Ontology causal activity model

Annotated activities:
- mir146a acts causally upstream of or within myeloid leukocyte differentiation [mutant phenotype: PMID 21730352]
- mir146a acts causally upstream of or within regeneration [mutant phenotype: PMID 25220904]